MNXR133286: glutamate--cysteine ligase

Reaction: L-allylglycine (MNXM165279) + ATP (MNXM3) + L-glutamate (MNXM741173) = L-gamma-Glutamyl-L-allylglycine (MNXM168118) + ADP (MNXM40333) + phosphate (MNXM9)
Not balanced or not checked.
Compounds:
- L-allylglycine (MNXM165279; chebi:230523), C5H9NO2, charge 0, SMILES C=CC[C@H](N)C(=O)O
- ATP (MNXM3; chebi:30616), C10H12N5O13P3, charge -4, SMILES NC1=NC=NC2=C1N=CN2[C@@H]1O[C@H](COP(=O)([O-])OP(=O)([O-])OP(=O)([O-])[O-])[C@@H](O)[C@H]1O
- L-glutamate (MNXM741173; chebi:29985), C5H8NO4, charge -1, SMILES [NH3+][C@@H](CCC(=O)[O-])C(=O)[O-]
- L-gamma-Glutamyl-L-allylglycine (MNXM168118; sabiorkM:21277)
- ADP (MNXM40333; chebi:456216), C10H12N5O10P2, charge -3, SMILES NC1=NC=NC2=C1N=CN2[C@@H]1O[C@H](COP(=O)([O-])OP(=O)([O-])[O-])[C@@H](O)[C@H]1O
- phosphate (MNXM9; chebi:43474), HO4P, charge -2, SMILES [H]OP(=O)([O-])[O-]
EC numbers: 6.3.2.2 (glutamate--cysteine ligase)

The same reaction in each source database:
- SABIO-RK 7212: ATP + L-Glutamate + L-Allylglycine = ADP + Phosphate + L-gamma-Glutamyl-L-allylglycine
